# moi (modigliani)

Organism: Drosophila melanogaster
Source: UbiBrowser, known E3 ligase substrates

E3 family: Other

Substrates (1):
- E2f1 (E2F transcription factor 1): PMID 19081076
